Pathway: isopentenyl diphosphate biosynthesis via DXP pathway
Organism: Vibrio cholerae serotype O1 (strain M66-2)

Class: Isoprenoid biosynthesis

Sub-pathway: isopentenyl diphosphate from 1-deoxy-D-xylulose 5-phosphate
Step 1 of 6: 1-deoxy-D-xylulose 5-phosphate reductoisomerase, gene dxr (VCM66_2177), UniProt C3LQ26, EC 1.1.1.267
  1-deoxy-D-xylulose 5-phosphate + NADPH + H(+) => 2-C-methyl-D-erythritol 4-phosphate + NADP(+) [RHEA:13717]
  Cofactors: Mg(2+), Mn(2+)
  Evidence for the pathway: by sequence model
Step 3 of 6: 4-diphosphocytidyl-2-C-methyl-D-erythritol kinase, gene ispE (VCM66_2105), UniProt C3LPI7, EC 2.7.1.148
  4-CDP-2-C-methyl-D-erythritol + ATP = 4-CDP-2-C-methyl-D-erythritol 2-phosphate + ADP + H(+) [RHEA:18437]
  Evidence for the pathway: by sequence model
Step 4 of 6: 2-C-methyl-D-erythritol 2,4-cyclodiphosphate synthase, gene ispF (VCM66_0487), UniProt C3LS19, EC 4.6.1.12
  4-CDP-2-C-methyl-D-erythritol 2-phosphate = 2-C-methyl-D-erythritol 2,4-cyclic diphosphate + CMP [RHEA:23864]
  Cofactors: a divalent metal cation
  Function: Involved in the biosynthesis of isopentenyl diphosphate (IPP) and dimethylallyl diphosphate (DMAPP), two major building blocks of isoprenoid compounds. Catalyzes the conversion of 4-diphosphocytidyl-2-C-methyl-D-erythritol 2-phosphate (CDP-ME2P) to 2-C-methyl-D-erythritol 2,4-cyclodiphosphate (ME-CPP) with a corresponding release of cytidine 5-monophosphate (CMP).
  Evidence for the pathway: by sequence model
